Text mining of the figure suggests these Homo sapiens genes: ACE2, APLNR, SIRT3, F3, KDR, VEGFA, FABP4
Text mining of the figure suggests these Mus musculus genes: Ace2, Aplnr, ac, da, Sirt3, F3, Kdr, Vegfa, Fabp4

Caption: Schematic of the different apelinergic signaling pathways. The activation of apelin receptor by its endogenous ligands, apelin or Elabela, triggers various signaling pathways that exert protective cardiovascular and metabolic effects in the organism. Some of the transcriptional gene regulation effects following the activation of apelinergic pathway are depicted in the nucleus. Abbreviations: AC, adenylate cyclase; ACE2, angiotensin-converting enzyme 2; Ang II, angiotensin II; APLNR, apelin receptor; AT1R, angiotensin type 1 receptor; βARR, β-arrestins; eNOS, endothelial nitric oxide synthase; ERK1/2, extracellular-regulated kinases 1/2; FABP4, fatty acid binding protein 4; FOXO1/3, forkhead box protein O1/3; KDR, kinase insert domain receptor (also known as VEGFR2); MLCK, myosin light chain kinase; NEP, neprilysin; SIRT3, sirtuin 3; VEGFA, vascular endothelial growth factor A.
Paper: The apelinergic system: a perspective on challenges and opportunities in cardiovascular and metabolic disorders. Eric Marsault, et al. Ann N Y Acad Sci. ;1455(1):12-33. PMC6834863, F2
Pathway figure: The different apelinergic signaling pathways
